glutaric acid
Danio rerio, Comparative Toxicogenomics Database, MeSH C035736

Effects on cell and tissue processes:
- [1-Methyl-4-phenyl-1,2,3,6-tetrahydropyridine affects carboxylic acid metabolic process] which results in decreased abundance of glutaric acid, in Embryo, Nonmammalian (PMID 38925209)
- nicotinamide-beta-riboside inhibits the reaction [[1-Methyl-4-phenyl-1,2,3,6-tetrahydropyridine affects carboxylic acid metabolic process] which results in decreased abundance of glutaric acid], in Embryo, Nonmammalian (PMID 38925209)
